Pathway figure: Defense Priming in Nicotiana tabacum Accelerates and Amplifies ‘New’ C/N Fluxes in Key Amino Acid Biosynthetic Pathways
Paper: Defense Priming in Nicotiana tabacum Accelerates and Amplifies ‘New’ C/N Fluxes in Key Amino Acid Biosynthetic Pathways. Nils Hanik, et al. Plants (Basel). 2020 Jul;9(7):851. PMC7411752, F1

Caption: The shikimate pathway is comprised of several pathways that are controlled by several regulatory enzymes, including 3-deoxy-D-arabino-heptulosonate 7-phosphate synthase, chorismate synthase, chorismate mutase, prephenate dehydrogenase, arogenate dehydratase and anthranilate synthase, to name a few. Tyrosine and phenylalanine share a common branching pathway from chorismate through arogenate. Tryptophan derives from a separate branching pathway from chorismate through anthranilate.
